Egr2: innate immunity interactions
Curated in InnateDB. Organism: Mus musculus.

- Egr2 interacts with 1190002H23Rik (physical association; 1190002H23Rik dna). chromatin immunoprecipitation assay, CD4-positive helper T cell, lymphoid tissue, PMID 23548837
- Egr2 interacts with Arc (physical association; Arc dna). chromatin immunoprecipitation assay, CD4-positive helper T cell, lymphoid tissue, PMID 23548837
- Egr2 interacts with Arl3 (physical association; Arl3 dna). chromatin immunoprecipitation assay, CD4-positive helper T cell, lymphoid tissue, PMID 23548837
- Egr2 interacts with Bach2 (physical association; Bach2 dna). chromatin immunoprecipitation assay, CD4-positive helper T cell, lymphoid tissue, PMID 23548837
- Egr2 interacts with Bcl2l11 (physical association; Bcl2l11 dna). chromatin immunoprecipitation assay, CD4-positive helper T cell, lymphoid tissue, PMID 23548837
- Egr2 interacts with Car12 (physical association; Car12 dna). chromatin immunoprecipitation assay, CD4-positive helper T cell, lymphoid tissue, PMID 23548837
- Egr2 interacts with Ccl1 (physical association; Ccl1 dna). chromatin immunoprecipitation assay, CD4-positive helper T cell, lymphoid tissue, PMID 23548837; electrophoretic mobility shift assay, mast cell, liver, PMID 23548837
- Egr2 interacts with Cd74 (physical association; Cd74 dna). chromatin immunoprecipitation assay, CD4-positive helper T cell, lymphoid tissue, PMID 23548837
- Egr2 interacts with Cib2 (physical association; Cib2 dna). chromatin immunoprecipitation assay, CD4-positive helper T cell, lymphoid tissue, PMID 23548837
- Egr2 interacts with Cish (physical association; Cish dna). chromatin immunoprecipitation assay, CD4-positive helper T cell, lymphoid tissue, PMID 23548837
- Egr2 interacts with Crabp2 (physical association; Crabp2 dna). chromatin immunoprecipitation assay, CD4-positive helper T cell, lymphoid tissue, PMID 23548837
- Egr2 interacts with Crtam (physical association; Crtam dna). chromatin immunoprecipitation assay, CD4-positive helper T cell, lymphoid tissue, PMID 23548837
- Egr2 interacts with Cyth3 (physical association; Cyth3 dna). chromatin immunoprecipitation assay, CD4-positive helper T cell, lymphoid tissue, PMID 23548837
- Egr2 interacts with Ddx11 (physical association; Ddx11 dna). chromatin immunoprecipitation assay, CD4-positive helper T cell, lymphoid tissue, PMID 23548837
- Egr2 interacts with Dgkz (physical association; Dgkz dna). chromatin immunoprecipitation assay, CD4-positive helper T cell, lymphoid tissue, PMID 23548837
- Egr2 interacts with E130308A19Rik (physical association; E130308A19Rik dna). chromatin immunoprecipitation assay, CD4-positive helper T cell, lymphoid tissue, PMID 23548837
- Egr2 interacts with Ece1 (physical association; Ece1 dna). chromatin immunoprecipitation assay, CD4-positive helper T cell, lymphoid tissue, PMID 23548837
- Egr2 interacts with Exph5 (physical association; Exph5 dna). chromatin immunoprecipitation assay, CD4-positive helper T cell, lymphoid tissue, PMID 23548837
- Egr2 interacts with Fam195a (physical association; Fam195a dna). chromatin immunoprecipitation assay, CD4-positive helper T cell, lymphoid tissue, PMID 23548837
- Egr2 interacts with Fhl2 (physical association; Fhl2 dna). chromatin immunoprecipitation assay, CD4-positive helper T cell, lymphoid tissue, PMID 23548837
- Egr2 interacts with Gnb5 (physical association; Gnb5 dna). chromatin immunoprecipitation assay, CD4-positive helper T cell, lymphoid tissue, PMID 23548837
- Egr2 interacts with Gucy1a3 (physical association; Gucy1a3 dna). chromatin immunoprecipitation assay, CD4-positive helper T cell, lymphoid tissue, PMID 23548837
- Egr2 interacts with Jazf1 (physical association; Jazf1 dna). chromatin immunoprecipitation assay, CD4-positive helper T cell, lymphoid tissue, PMID 23548837
- Egr2 interacts with Klf9 (physical association; Klf9 dna). chromatin immunoprecipitation assay, CD4-positive helper T cell, lymphoid tissue, PMID 23548837
- Egr2 interacts with Lag3 (physical association; Lag3 dna). chromatin immunoprecipitation assay, CD4-positive helper T cell, lymphoid tissue, PMID 23548837
- Egr2 interacts with Mtss1 (physical association; Mtss1 dna). chromatin immunoprecipitation assay, CD4-positive helper T cell, lymphoid tissue, PMID 23548837
- Egr2 interacts with Nelf (physical association; Nelf dna). chromatin immunoprecipitation assay, CD4-positive helper T cell, lymphoid tissue, PMID 23548837
- Egr2 interacts with Nrgn (physical association; Nrgn dna). chromatin immunoprecipitation assay, CD4-positive helper T cell, lymphoid tissue, PMID 23548837
- Egr2 interacts with Nrn1 (physical association; Nrn1 dna). chromatin immunoprecipitation assay, CD4-positive helper T cell, lymphoid tissue, PMID 23548837
- Egr2 interacts with Olr1 (physical association; Olr1 dna). chromatin immunoprecipitation assay, CD4-positive helper T cell, lymphoid tissue, PMID 23548837
- Egr2 interacts with Pacsin1 (physical association; Pacsin1 dna). chromatin immunoprecipitation assay, CD4-positive helper T cell, lymphoid tissue, PMID 23548837
- Egr2 interacts with Pdk2 (physical association; Pdk2 dna). chromatin immunoprecipitation assay, CD4-positive helper T cell, lymphoid tissue, PMID 23548837
- Egr2 interacts with Pros1 (physical association; Pros1 dna). chromatin immunoprecipitation assay, CD4-positive helper T cell, lymphoid tissue, PMID 23548837
- Egr2 interacts with Ptgfrn (physical association; Ptgfrn dna). chromatin immunoprecipitation assay, CD4-positive helper T cell, lymphoid tissue, PMID 23548837
- Egr2 interacts with Rai14 (physical association; Rai14 dna). chromatin immunoprecipitation assay, CD4-positive helper T cell, lymphoid tissue, PMID 23548837
- Egr2 interacts with Rasgef1a (physical association; Rasgef1a dna). chromatin immunoprecipitation assay, CD4-positive helper T cell, lymphoid tissue, PMID 23548837
- Egr2 interacts with Rbfox1 (physical association; Rbfox1 dna). chromatin immunoprecipitation assay, CD4-positive helper T cell, lymphoid tissue, PMID 23548837
- Egr2 interacts with Repin1 (physical association; Repin1 dna). chromatin immunoprecipitation assay, CD4-positive helper T cell, lymphoid tissue, PMID 23548837
- Egr2 interacts with Ryr1 (physical association; Ryr1 dna). chromatin immunoprecipitation assay, CD4-positive helper T cell, lymphoid tissue, PMID 23548837
- Egr2 interacts with Sdr39u1 (physical association; Sdr39u1 dna). chromatin immunoprecipitation assay, CD4-positive helper T cell, lymphoid tissue, PMID 23548837
- Egr2 interacts with Sema7a (physical association; Sema7a dna). chromatin immunoprecipitation assay, CD4-positive helper T cell, lymphoid tissue, PMID 23548837
- Egr2 interacts with Slc13a3 (physical association; Slc13a3 dna). chromatin immunoprecipitation assay, CD4-positive helper T cell, lymphoid tissue, PMID 23548837
- Egr2 interacts with Slc17a6 (physical association; Slc17a6 dna). chromatin immunoprecipitation assay, CD4-positive helper T cell, lymphoid tissue, PMID 23548837
- Egr2 interacts with Stk32c (physical association; Stk32c dna). chromatin immunoprecipitation assay, CD4-positive helper T cell, lymphoid tissue, PMID 23548837
- Egr2 interacts with Tnfrsf9 (physical association). chromatin immunoprecipitation assay, CD4-positive helper T cell, lymphoid tissue, PMID 23548837
- Egr2 interacts with Tnfsf11 (physical association; Tnfsf11 dna). chromatin immunoprecipitation assay, CD4-positive helper T cell, lymphoid tissue, PMID 23548837
- Egr2 interacts with Trpm4 (physical association; Trpm4 dna). chromatin immunoprecipitation assay, CD4-positive helper T cell, lymphoid tissue, PMID 23548837
- Egr2 interacts with Tspan5 (physical association; Tspan5 dna). chromatin immunoprecipitation assay, CD4-positive helper T cell, lymphoid tissue, PMID 23548837
- Egr2 interacts with Ttc3 (physical association; Ttc3 dna). chromatin immunoprecipitation assay, CD4-positive helper T cell, lymphoid tissue, PMID 23548837
- Egr2 physically associates with Egr2 (physical association). unspecified method, PMID 12538520; chromatin immunoprecipitation assay, CD4-positive helper T cell, lymphoid tissue, PMID 23548837
- Myc interacts with Egr2 (physical association; Egr2 dna). chromatin immunoprecipitation assay, fibroblast, embryo, PMID 21187408